Adenosine
Columbidae, Comparative Toxicogenomics Database, MeSH D000241

Interactions in context:
- Dipyridamole inhibits the reaction [NT5C1A protein results in increased secretion of Adenosine] (PMID 12750059)
- NT5C1A protein results in increased abundance of and results in increased secretion of Adenosine (PMID 12750059)
